Intercellular adhesion molecule 1 (gene ICAM1, UniProt P05362, HMDBP02089, locus 19p13.3-p13.2); also called CD54 antigen, ICAM-1, Major group rhinovirus receptor

Organism: Homo sapiens
Type: enzyme
Location: Membrane; Single-pass type I membrane protein
General function: Involved in cell-cell adhesion
Specific function: ICAM proteins are ligands for the leukocyte adhesion protein LFA-1 (integrin alpha-L/beta-2). During leukocyte trans- endothelial migration, ICAM1 engagement promotes the assembly of endothelial apical cups through SGEF and RHOG activation. In case of rhinovirus infection acts as a cellular receptor for the virus
Domains: ICAM_N (PF03921)

Associated metabolites:
Simvastatin

Gene Ontology:
Component: cell part; membrane
Process: cell-cell adhesion; cell adhesion; cellular process

References:
PMID 19159218, PMID 19349973, PMID 14702039, PMID 15489334, PMID 18669648, PMID 16335952, PMID 10391210, PMID 11173916, PMID 3340213, PMID 3349522, PMID 2544880, PMID 1680919, PMID 1983003, PMID 15572059, PMID 2538243, PMID 1968231, PMID 11160747, PMID 17174307, PMID 17875742, PMID 9539702, PMID 9539703, PMID 10562537, PMID 12526797, PMID 15099525, PMID 16004874, PMID 7525451, PMID 8557254, PMID 9259284